Nudt4, nudix (nucleoside diphosphate linked moiety X)-type motif 4 (Rattus norvegicus)

Lipid-related gene in the LIPID MAPS Proteome Database (LMP012841). Gene ID 94267. UniProt Q99MY2.

Synonyms: DRCF-5;
Map Location: 7q13
EC Number: 3.6.1.52
Summary: a diphosphoinositol polyphosphate phosphohydrolase that displays increased expression in the frontal cortex in response to extended lithium treatment [RGD, Feb 2006]
Catalytic Activity: Diphospho-myo-inositol polyphosphate + H(2)O = myo-inositol polyphosphate + phosphate.
Cofactor: Name=Mg(2+); Xref=ChEBI:CHEBI:18420; Evidence= ; Name=Mn(2+); Xref=ChEBI:CHEBI:29035; Evidence= ; Note=Binds 3 Mg(2+) or Mn(2+) ions per subunit. ;
Function: Cleaves a beta-phosphate from the diphosphate groups in PP-InsP5 (diphosphoinositol pentakisphosphate), PP-InsP4 and [PP]2-InsP4 (bisdiphosphoinositol tetrakisphosphate), suggesting that it may play a role in signal transduction. Also able to catalyze the hydrolysis of dinucleoside oligophosphate Ap6A, but not Ap5A. The major reaction products are ADP and p4a from Ap6A. Also able to hydrolyze 5-phosphoribose 1-diphosphate. Does not play a role in U8 snoRNA decapping activity. Binds U8 snoRNA (By similarity)
Induction: Overexpressed in frontal cortex upon chronic lithium treatment
Similarity: Belongs to the Nudix hydrolase family. DIPP subfamily
Similarity: Contains 1 nudix hydrolase domain
Subcellular Location: Cytoplasm .
Reactome pathways: Inositol phosphate metabolism; Metabolism; Synthesis of pyrophosphates in the cytosol
GO function: diphosphoinositol-polyphosphate diphosphatase activity (ISS); inositol-1,5-bisdiphosphate-2,3,4,6-tetrakisphosphate 1-diphosphatase activity (IEA); inositol-1,5-bisdiphosphate-2,3,4,6-tetrakisphosphate 5-diphosphatase activity (IEA); inositol-1-diphosphate-2,3,4,5,6-pentakisphosphate diphosphatase activity (IEA); inositol-3,5-bisdiphosphate-2,3,4,6-tetrakisphosphate 5-diphosphatase activity (IEA); inositol-3-diphosphate-1,2,4,5,6-pentakisphosphate diphosphatase activity (IEA); inositol-5-diphosphate-1,2,3,4,6-pentakisphosphate diphosphatase activity (IEA); inositol diphosphate tetrakisphosphate diphosphatase activity (IEA); metal ion binding (IEA); snoRNA binding (ISS)
GO process: phosphatidylinositol metabolic process (NAS)
GO component: cytoplasm (IEA)
Domains: NUDIX hydrolase domain; NUDIX hydrolase domain-like; NUDIX hydrolase, conserved site